# glycerophosphocholine phosphodiesterase
KEGG ortholog K28873
Symbol: GDPD5
EC: 3.1.4.2

[Reactions catalysed]
- sn-Glycero-3-phosphocholine + H2O <=> Choline + sn-Glycerol 3-phosphate (R01030)
- sn-Glycero-3-phosphoethanolamine + H2O <=> Ethanolamine + sn-Glycerol 3-phosphate (R01470)

[Pathways]
- Glycerophospholipid metabolism (map00564)

[Functional classification]
- Enzymes > 3. Hydrolases > 3.1  Acting on ester bonds > 3.1.4  Phosphoric-diester hydrolases > 3.1.4.2  glycerophosphocholine phosphodiesterase

[Genes in model organisms]
- Homo sapiens (human): GDPD5
- Mus musculus (house mouse): Gdpd5
- Rattus norvegicus (rat): Gdpd5
- Danio rerio (zebrafish): gdpd5b

[Cross-references]
- GO: 0047389

[References]
- Gallazzini M et al. GDPD5 is a glycerophosphocholine phosphodiesterase that osmotically regulates the osmoprotective organic osmolyte GPC. Proc Natl Acad Sci U S A 105:11026-31 (2008) doi:10.1073/pnas.0805496105
